Relations of Homo sapiens TMEM230P2 in Comparative Toxicogenomics Database, through Pathway Commons

TMEM230P2 is affected by temozolomide [PMID 31758290].